Pathway figure: Model for turnover of PM sensors of the filamentous growth pathway
Paper: Comparative Analysis of Transmembrane Regulators of the Filamentous Growth Mitogen-Activated Protein Kinase Pathway Uncovers Functional and Regulatory Differences. Hema Adhikari, et al. Eukaryot Cell. 2015 Sep;14(9):868-883. PMC4551592, F8

Caption: Model for turnover of PM sensors of the filamentous growth pathway. In the model, Msb2p, Sho1p, and Opy2p are delivered to the PM by exocytosis. Msb2p is processed into a shed extracellular domain (Msb2EX) and a cell-associated signaling domain (Msb2P). The proteins regulate the filamentous growth pathway at the PM. Msb2P is rapidly turned over in an Rsp5p-dependent manner to attenuate the filamentous growth pathway (big arrow). Opy2p is turned over at an intermediate rate (medium arrow), and Sho1p is turned over at a low rate (small arrow). How the turnover of Opy2p and Sho1p is regulated is not clear (question marks). After endocytosis from the PM, Msb2p and Opy2p proteins are trafficked to the vacuole in an ESCRT-dependent manner. How Sho1p is delivered to the vacuole is not clear. Ub, ubiquitin.
